Pathway: tricarboxylic acid cycle
Organism: Haemophilus ducreyi (strain 35000HP / ATCC 700724)

Class: Carbohydrate metabolism

Sub-pathway: (S)-malate from fumarate
Step 1 of 1: Fumarate hydratase class II, gene fumC (HD_1986), UniProt Q7VKC9, EC 4.2.1.2
  (S)-malate = fumarate + H2O [RHEA:12460]
  Location: Cytoplasm
  Evidence for the pathway: by sequence model

Sub-pathway: oxaloacetate from (S)-malate (quinone route)
Step 1 of 1: Probable malate:quinone oxidoreductase, gene mqo (HD_0165), UniProt Q7VPC3, EC 1.1.5.4
  (S)-malate + a quinone = a quinol + oxaloacetate [RHEA:46012]
  Cofactors: FAD
  Evidence for the pathway: by sequence model
